IL17RD: pathway-derived functional interactions
Reactome functional interaction network. Organism: Homo sapiens.

- IL17RD is functionally linked, without direction, to [same complex, shared input] MAP2K1, MAP2K2, MAPK1, MAPK3.